Reaction: UDP + Stigmasterol 3beta-D-glucoside = UDP-alpha-D-glucose + stigmasterol
Not balanced or not checked.

The same reaction in each source database:
- SABIO-RK: UDPglucose + Phytosterol = UDP + Stigmasterol 3beta-D-glucoside

Names: sterol 3beta-glucosyltransferase
EC numbers: 2.4.1.173 (sterol 3beta-glucosyltransferase)
Source identifiers: SABIO-RK 10360
MetaNetX MNXR144314
